Gene cluster studied by experiment.
Organism: Bacteroides thetaiotaomicron
Genome: AE015928.1, 5185604-5205167
Loci: BT_3983-BT_3994
Evidence: microarray, qPCR, microarray, enzyme activity assay, strcutural analysis, clone and expression
PMID: 18996345+16968696+32060313

Genes in order:

BT_3983, 1-3408 (+): transporter, TC 1.B.14.6.13
BT_3984, 3425-5038 (+): transporter, TC 8.A.46.2.2
BT_3985, 5063-6139 (+): conserved hypothetical protein
BT_3986, 6148-7302 (+): putative patatin-like protein
BT_3987, 7336-8766 (+): CAZyme, GH18
BT_3988, 8797-10131 (+): putative peptidoglycan bound protein
BT_3989, 10401-10835 (-): hypothetical protein
BT_3990, 11030-13297 (-): CAZyme, GH92
BT_3991, 13395-15671 (-): CAZyme, GH92
BT_3992, 15703-16632 (-): signal transduction protein, FecR
BT_3993, 16751-17305 (-): transcription factor, GerE
BT_3994, 17333-19564 (-): CAZyme, GH92

Name of this entry: mucin degradation locus of Bacteroides thetaiotaomicron (PUL0380).